Reduced adrenodoxin (cpd11723) in ModelSEED biochemistry

Synonyms: Reduced adrenal ferredoxin; reduced [adrenodoxin]

KEGG C00662; BiGG adfdRD

Formed in:
- 2 H2O + 2 CO + Oxidized adrenodoxin <=> 2 CO2 + 2 H+ + Reduced adrenodoxin (rxn10800)
Consumed in:
- O2 + Cholesterol + Reduced adrenodoxin <=> H2O + Pregnenolone + Isohexanal + Oxidized adrenodoxin (rxn06228, EC 1.14.15.6)
- O2 + Androstenedione + Reduced adrenodoxin <=> H2O + 4-Androsten-11beta-ol-3,17-dione + Oxidized adrenodoxin (rxn06229, EC 1.14.15.4)
- O2 + Steroid + Reduced adrenodoxin <=> H2O + Oxidized adrenodoxin + 11beta-Hydroxysteroid (rxn06230, EC 1.14.15.4)
- O2 + Corticosterone + Reduced adrenodoxin <=> H2O + 18-Hydroxycorticosterone + Oxidized adrenodoxin (rxn06351, EC 1.14.15.4, 1.14.15.5)
- 2 NADP + Reduced adrenodoxin <=> 2 NADPH + Oxidized adrenodoxin (rxn10810)
- 2 NAD + Reduced adrenodoxin <=> 2 NADH + Oxidized adrenodoxin (rxn10812)
- O2 + H+ + Cholesterol + 2 Reduced adrenodoxin <=> H2O + 20alpha-Hydroxycholesterol + 2 Oxidized adrenodoxin (rxn11557, EC 1.14.15.6)
- O2 + H+ + Cholesterol + 2 Reduced adrenodoxin <=> H2O + 22beta-Hydroxycholesterol + 2 Oxidized adrenodoxin (rxn11562, EC 1.14.15.6)
- 3 O2 + 6 H+ + Cholesterol + 6 Reduced adrenodoxin <=> 4 H2O + Pregnenolone + Isohexanal + 6 Oxidized adrenodoxin (rxn11563, EC 1.14.15.6)
- O2 + 2 H+ + 20alpha,22beta-Dihydroxycholesterol + 2 Reduced adrenodoxin <=> 2 H2O + Pregnenolone + Isohexanal + 2 Oxidized adrenodoxin (rxn11583, EC 1.14.15.6)
- 2 O2 + 4 H+ + 17alpha,20alpha-Dihydroxycholesterol + 4 Reduced adrenodoxin <=> 3 H2O + Isohexanal + 17alpha-Hydroxypregnenolone + 4 Oxidized adrenodoxin (rxn11614, EC 1.14.15.6)
- O2 + 2 H+ + 20alpha-Hydroxycholesterol + 2 Reduced adrenodoxin <=> H2O + 20alpha,22beta-Dihydroxycholesterol + 2 Oxidized adrenodoxin (rxn11627, EC 1.14.15.6)
- O2 + 2 H+ + 22beta-Hydroxycholesterol + 2 Reduced adrenodoxin <=> H2O + 20alpha,22beta-Dihydroxycholesterol + 2 Oxidized adrenodoxin (rxn11628, EC 1.14.15.6)
- O2 + 18-Hydroxycorticosterone + Reduced adrenodoxin <=> 2 H2O + Aldosterone + Oxidized adrenodoxin (rxn11980, EC 1.14.15.4, 1.14.15.5)
- 3 O2 + DOC + 3 Reduced adrenodoxin <=> 4 H2O + Aldosterone + 3 Oxidized adrenodoxin (rxn14247, EC 1.14.15.4)
- NADP + H+ + 2 Reduced adrenodoxin <=> NADPH + 2 Oxidized adrenodoxin (rxn40048, EC 1.18.1.6)
- O2 + 2 H+ + Corticosterone + 2 Reduced adrenodoxin <=> H2O + 18-Hydroxycorticosterone + 2 Oxidized adrenodoxin (rxn48717)
- O2 + 2 H+ + 3alpha,7alpha,12alpha-Trihydroxycoprostane + 2 Reduced adrenodoxin <=> H2O + 5beta-Cholestane-3alpha,7alpha,12alpha,26-tetrol + 2 Oxidized adrenodoxin (rxn48902)
- O2 + 2 H+ + 2 Reduced adrenodoxin + Steroids <=> H2O + 2 Oxidized adrenodoxin + 11-Beta-Hydroxysteroids1 (rxn49000)
- O2 + 2 H+ + Calcidiol + 2 Reduced adrenodoxin <=> H2O + Calcitriol + 2 Oxidized adrenodoxin (rxn49358)
- O2 + 2 H+ + Calcitriol + 2 Reduced adrenodoxin <=> H2O + 2 Oxidized adrenodoxin + calcitetrol (rxn49654)
- O2 + 2 H+ + Calcidiol + 2 Reduced adrenodoxin <=> H2O + 2 Oxidized adrenodoxin + secalciferol (rxn49655)
- O2 + 2 H+ + 2 Reduced adrenodoxin + calcitetrol <=> 2 H2O + 2 Oxidized adrenodoxin + (1S)-1,25-dihydroxy-24-oxocalciol (rxn49656)
- O2 + 2 H+ + 2 Reduced adrenodoxin + (1S)-1,25-dihydroxy-24-oxocalciol <=> H2O + 2 Oxidized adrenodoxin + (1S)-1,23,25-trihydroxy-24-oxocalciol (rxn49657)
- O2 + 2 H+ + 2 Reduced adrenodoxin + (1S)-1,23-dihydroxy-24,25,26,27-tetranorcalciol <=> 2 H2O + 2 Oxidized adrenodoxin + (1S)-1-hydroxy-23-oxo-24,25,26,27-tetranorcalciol (rxn49658)
- O2 + H+ + 2 Reduced adrenodoxin + (1S)-1-hydroxy-23-oxo-24,25,26,27-tetranorcalciol <=> H2O + 2 Oxidized adrenodoxin + Calcitroic acid (rxn49659)
- O2 + H+ + 3alpha,7alpha,12alpha-Trihydroxy-5beta-cholestan-26-al + 2 Reduced adrenodoxin <=> H2O + 3alpha,7alpha,12alpha-Trihydroxy-5beta-cholestanate + 2 Oxidized adrenodoxin (rxn50291)
- 3 O2 + 5 H+ + 3alpha,7alpha,12alpha-Trihydroxycoprostane + 6 Reduced adrenodoxin <=> 4 H2O + 3alpha,7alpha,12alpha-Trihydroxy-5beta-cholestanate + 6 Oxidized adrenodoxin (rxn50292)
- O2 + 2 H+ + 5beta-Cholestane-3alpha,7alpha,12alpha,26-tetrol + 2 Reduced adrenodoxin <=> 2 H2O + 3alpha,7alpha,12alpha-Trihydroxy-5beta-cholestan-26-al + 2 Oxidized adrenodoxin (rxn51129)
- O2 + H+ + 2 Reduced adrenodoxin + (25R)-26-oxocholesterol <=> H2O + 2 Oxidized adrenodoxin + (25R)-26-carboxycholesterol (rxn52047)
- O2 + 2 H+ + 26-Hydroxycholesterol + 2 Reduced adrenodoxin <=> 2 H2O + 2 Oxidized adrenodoxin + (25R)-26-oxocholesterol (rxn52212)
- O2 + 2 H+ + Cortodoxone + 2 Reduced adrenodoxin <=> H2O + Cortisol + 2 Oxidized adrenodoxin (rxn52213)
- O2 + 2 H+ + DOC + 2 Reduced adrenodoxin <=> H2O + Corticosterone + 2 Oxidized adrenodoxin (rxn52214)
- O2 + 2 H+ + Cholesterol + 2 Reduced adrenodoxin <=> H2O + 26-Hydroxycholesterol + 2 Oxidized adrenodoxin (rxn52275)
- O2 + 2 H+ + 2 Reduced adrenodoxin + 4beta-hydroxycholesterol <=> H2O + 2 Oxidized adrenodoxin + (25R)-4beta,26-dihydroxycholesterol (rxn52282)
- O2 + 2 H+ + 2 Reduced adrenodoxin + (25R)-4beta,26-dihydroxycholesterol <=> 2 H2O + 2 Oxidized adrenodoxin + (25R)-3beta,4beta-dihydroxycholest-5-en-26-al (rxn52283)
- O2 + H+ + 2 Reduced adrenodoxin + (25R)-3beta,4beta-dihydroxycholest-5-en-26-al <=> H2O + 2 Oxidized adrenodoxin + (25R)-3beta,4beta-dihydroxycholest-5-en-26-oate (rxn52284)
- O2 + 2 H+ + Vitamin D3 + 2 Reduced adrenodoxin <=> H2O + Calcidiol + 2 Oxidized adrenodoxin (rxn52315)
- O2 + 2 H+ + 2 Reduced adrenodoxin + 1 alpha-hydroxyvitamin D3 <=> H2O + Calcitriol + 2 Oxidized adrenodoxin (rxn52316)
- O2 + 2 H+ + Calcidiol + 2 Reduced adrenodoxin <=> H2O + 2 Oxidized adrenodoxin + (23S)-23,25-dihydroxycalciol (rxn52322)
- O2 + 2 H+ + 2 Reduced adrenodoxin + 3beta-hydroxycholest-5-en-7-one <=> H2O + 2 Oxidized adrenodoxin + (25R)-3beta,26-dihydroxycholest-5-en-7-one (rxn52450)
- O2 + 2 H+ + 2 Reduced adrenodoxin + (25R)-3beta,26-dihydroxycholest-5-en-7-one <=> 2 H2O + 2 Oxidized adrenodoxin + (25R)-3beta-hydroxycholest-5-en-7-one-26-al (rxn52457)
- O2 + H+ + 2 Reduced adrenodoxin + (25R)-3beta-hydroxycholest-5-en-7-one-26-al <=> H2O + 2 Oxidized adrenodoxin + (25R)-3beta-hydroxycholest-5-en-7-one-26-oate (rxn52458)
- O2 + 2 H+ + 2 Reduced adrenodoxin + 25-hydroxyvitamin D2 <=> H2O + 2 Oxidized adrenodoxin + 1alpha,25-dihydroxyvitamin D2 (rxn52738)
- O2 + 2 H+ + 2 Reduced adrenodoxin + secalciferol <=> H2O + 2 Oxidized adrenodoxin + calcitetrol (rxn52742)
- O2 + 2 H+ + 2 Reduced adrenodoxin + 25-hydroxy-24-oxocalciol <=> H2O + 2 Oxidized adrenodoxin + (1S)-1,25-dihydroxy-24-oxocalciol (rxn52743)
- O2 + 2 H+ + Calcitriol + 2 Reduced adrenodoxin <=> H2O + 2 Oxidized adrenodoxin + 1alpha,23S,25-trihydroxycholecalciferol (rxn52762)
- O2 + 2 H+ + 2 Reduced adrenodoxin + secalciferol <=> 2 H2O + 2 Oxidized adrenodoxin + 25-hydroxy-24-oxocalciol (rxn52763)
- O2 + 2 H+ + 2 Reduced adrenodoxin + 20S-hydroxycholecalciferol <=> H2O + 2 Oxidized adrenodoxin + 20S,24R-dihydroxycholecalciferol (rxn52764)
- O2 + 2 H+ + 2 Reduced adrenodoxin + 20S-hydroxycholecalciferol <=> H2O + 2 Oxidized adrenodoxin + 20S,24S-dihydroxycholecalciferol (rxn52765)
- O2 + 2 H+ + 2 Reduced adrenodoxin + 20S-hydroxycholecalciferol <=> H2O + 2 Oxidized adrenodoxin + 20S,25-dihydroxycholecalciferol (rxn52766)
- O2 + 2 H+ + 2 Reduced adrenodoxin + 25-hydroxy-24-oxocalciol <=> H2O + 2 Oxidized adrenodoxin + 23S,25-dihydroxy-24-oxocholecalciferol (rxn52780)
- O2 + 2 H+ + 2 Reduced adrenodoxin + 20S,23-dihydroxycholecalciferol <=> H2O + 2 Oxidized adrenodoxin + 20S,23,24-trihydroxycholecalciferol (rxn52802)
- O2 + 2 H+ + 2 Reduced adrenodoxin + 20S,23-dihydroxycholecalciferol <=> H2O + 2 Oxidized adrenodoxin + 20S,23,25-trihydroxycholecalciferol (rxn52803)
- O2 + 2 H+ + Retinol + 2 Reduced adrenodoxin <=> 2 H2O + 2 Oxidized adrenodoxin + all-trans-3,4-didehydroretinol (rxn52930)
- O2 + 2 H+ + Retinol + 2 Reduced adrenodoxin <=> H2O + 2 Oxidized adrenodoxin + all-trans-4-hydroxyretinol (rxn52932)
- O2 + 2 H+ + 18-Hydroxycorticosterone + 2 Reduced adrenodoxin <=> 2 H2O + Aldosterone + 2 Oxidized adrenodoxin (rxn53015)
- O2 + 2 H+ + 2 Reduced adrenodoxin + cholestanol <=> H2O + 2 Oxidized adrenodoxin + (25R)-26-hydroxycholestanol (rxn53573)
- O2 + 2 H+ + Retinol + 2 Reduced adrenodoxin <=> H2O + 2 Oxidized adrenodoxin + all-trans-3-hydroxyretinol (rxn55882)